MNXR187516: [pyruvate, water dikinase] kinase

Reaction: ADP (MNXM40333) + Alcohol (MNXM730847) = Phosphate monoester (MNXM726555) + AMP (MNXM728294)
Not balanced or not checked.
Compounds:
- ADP (MNXM40333; chebi:456216), C10H12N5O10P2, charge -3, SMILES NC1=NC=NC2=C1N=CN2[C@@H]1O[C@H](COP(=O)([O-])OP(=O)([O-])[O-])[C@@H](O)[C@H]1O
- Alcohol (MNXM730847; seedM:cpd00057), HO*, charge 0, SMILES [*]O[H]
- Phosphate monoester (MNXM726555; seedM:cpd11818), HO4P*, charge -1, SMILES [*]OP(=O)([O-])O[H]
- AMP (MNXM728294; chebi:456215), C10H12N5O7P, charge -2, SMILES NC1=NC=NC2=C1N=CN2[C@@H]1O[C@H](COP(=O)([O-])[O-])[C@@H](O)[C@H]1O
EC numbers: 2.7.11.33 ([pyruvate, water dikinase] kinase)

The same reaction in each source database:
- ModelSEED rxn47565: ADP + Alcohol = AMP + H+ + Phosphate monoester
